Regulog: Znr - Corynebacteriaceae
Species: Corynebacteriaceae
Database: RegPrecise 3
Biological process: Zinc homeostasis
Effector: Zinc ion, (Zn2+)
Regulator family: ArsR
Regulator type: Transcription factor
Regulation mode: repressor
Genomes: Corynebacterium efficiens YS-314 (2 genes); Corynebacterium glutamicum ATCC 13032 (2 genes); Corynebacterium diphtheriae NCTC 13129 (2 genes); Corynebacterium aurimucosum ATCC 700975 (2 genes)
Most common sites: TCTAGCAATTGTGCTAAA, AATAGCAAGCGTGCTAGA, GTAATCACTATTGCTACT, TTCAGCTATAGTGCCGAT

Regulated gene orthologs, most conserved first:
- znr (Zinc homeostasis transcriptional regulator Znr, ArsR family): 4 of 4 genomes (CE2179, cg2500, DIP1709, cauri_1800)
- zur (Zinc homeostasis transcriptional regulator Zur, Fur family): 4 of 4 genomes (CE2180, cg2502, DIP1710, cauri_1801)
